L-methionine biosynthesis via salvage pathway in Yersinia pseudotuberculosis serotype O:3 (strain YPIII)

Class: Amino-acid biosynthesis

Sub-pathway: S-methyl-5-thio-alpha-D-ribose 1-phosphate from S-methyl-5'-thioadenosine (hydrolase route)
Step 1 of 2: 5'-methylthioadenosine/S-adenosylhomocysteine nucleosidase, gene mtnN (YPK_3454), UniProt B1JK17, EC 3.2.2.9
  S-adenosyl-L-homocysteine + H2O = S-(5-deoxy-D-ribos-5-yl)-L-homocysteine + adenine [RHEA:17805]
  S-methyl-5'-thioadenosine + H2O = 5-(methylsulfanyl)-D-ribose + adenine [RHEA:13617]
  5'-deoxyadenosine + H2O => 5-deoxy-D-ribose + adenine [RHEA:29859]
  Function: Catalyzes the irreversible cleavage of the glycosidic bond in both 5'-methylthioadenosine (MTA) and S-adenosylhomocysteine (SAH/AdoHcy) to adenine and the corresponding thioribose, 5'-methylthioribose and S-ribosylhomocysteine, respectively. Also cleaves 5'-deoxyadenosine, a toxic by-product of radical S-adenosylmethionine (SAM) enzymes, into 5-deoxyribose and adenine. Thus, is required for in vivo function of the radical SAM enzymes biotin synthase and lipoic acid synthase, that are inhibited by 5'-deoxyadenosine accumulation.
  Evidence for the pathway: by sequence model
Step 2 of 2: Methylthioribose kinase, gene mtnK (YPK_3317), UniProt B1JIK2, EC 2.7.1.100
  5-(methylsulfanyl)-D-ribose + ATP = 5-(methylsulfanyl)-alpha-D-ribose 1-phosphate + ADP + H(+) [RHEA:22312]
  Evidence for the pathway: by sequence model

Sub-pathway: L-methionine from S-methyl-5-thio-alpha-D-ribose 1-phosphate
Step 1 of 6: Methylthioribose-1-phosphate isomerase, gene mtnA (YPK_3318), UniProt B1JIK3, EC 5.3.1.23
  5-(methylsulfanyl)-alpha-D-ribose 1-phosphate = 5-(methylsulfanyl)-D-ribulose 1-phosphate [RHEA:19989]
  Function: Catalyzes the interconversion of methylthioribose-1-phosphate (MTR-1-P) into methylthioribulose-1-phosphate (MTRu-1-P).
  Evidence for the pathway: by sequence model
Step 2 of 6: Methylthioribulose-1-phosphate dehydratase, gene mtnB (YPK_3321), UniProt B1JIK6, EC 4.2.1.109
  5-(methylsulfanyl)-D-ribulose 1-phosphate = 5-methylsulfanyl-2,3-dioxopentyl phosphate + H2O [RHEA:15549]
  Cofactors: Zn(2+)
  Function: Catalyzes the dehydration of methylthioribulose-1-phosphate (MTRu-1-P) into 2,3-diketo-5-methylthiopentyl-1-phosphate (DK-MTP-1-P).
  Evidence for the pathway: by sequence model
Step 3 of 6: Enolase-phosphatase E1, gene mtnC (YPK_3320), UniProt B1JIK5, EC 3.1.3.77
  5-methylsulfanyl-2,3-dioxopentyl phosphate + H2O = 1,2-dihydroxy-5-(methylsulfanyl)pent-1-en-3-one + phosphate [RHEA:21700]
  Cofactors: Mg(2+)
  Function: Bifunctional enzyme that catalyzes the enolization of 2,3-diketo-5-methylthiopentyl-1-phosphate (DK-MTP-1-P) into the intermediate 2-hydroxy-3-keto-5-methylthiopentenyl-1-phosphate (HK-MTPenyl-1-P), which is then dephosphorylated to form the acireductone 1,2-dihydroxy-3-keto-5-methylthiopentene (DHK-MTPene).
  Evidence for the pathway: by sequence model
Step 4 of 6: Enolase-phosphatase E1, gene mtnC (YPK_3320), UniProt B1JIK5, EC 3.1.3.77
  5-methylsulfanyl-2,3-dioxopentyl phosphate + H2O = 1,2-dihydroxy-5-(methylsulfanyl)pent-1-en-3-one + phosphate [RHEA:21700]
  Cofactors: Mg(2+)
  Evidence for the pathway: by sequence model
Step 5 of 6: Acireductone dioxygenase, gene mtnD (YPK_3319), UniProt B1JIK4, EC 1.13.11.54, 1.13.11.53
  1,2-dihydroxy-5-(methylsulfanyl)pent-1-en-3-one + O2 = 3-(methylsulfanyl)propanoate + CO + formate + 2 H(+) [RHEA:14161]
  1,2-dihydroxy-5-(methylsulfanyl)pent-1-en-3-one + O2 = 4-methylsulfanyl-2-oxobutanoate + formate + 2 H(+) [RHEA:24504]
  Cofactors: Fe(2+), Ni(2+)
  Evidence for the pathway: by sequence model
